Organism: Pyrobaculum calidifontis (strain DSM 21063 / JCM 11548 / VA1)

Sub-pathway: chorismate from D-erythrose 4-phosphate and phosphoenolpyruvate
Step 2 of 7: 3-dehydroquinate synthase, gene aroB (Pcal_0895), UniProt A3MUK4, EC 4.2.3.4
  7-phospho-2-dehydro-3-deoxy-D-arabino-heptonate = 3-dehydroquinate + phosphate [RHEA:21968]
  Cofactors: Co(2+), Zn(2+), NAD(+)
  Location: Cytoplasm
  Function: Catalyzes the conversion of 3-deoxy-D-arabino-heptulosonate 7-phosphate (DAHP) to dehydroquinate (DHQ).
  Evidence for the pathway: by sequence model
Step 7 of 7: Chorismate synthase, gene aroC (Pcal_0879), UniProt A3MUI8, EC 4.2.3.5
  5-O-(1-carboxyvinyl)-3-phosphoshikimate = chorismate + phosphate [RHEA:21020]
  Cofactors: FMNH2
  Evidence for the pathway: by sequence model

Pathway: chorismate biosynthesis (metabolic intermediate biosynthesis) in Pyrobaculum calidifontis (strain DSM 21063 / JCM 11548 / VA1).
